Xanthine Dehydrogenase Deficiency (Xanthinuria) (SMP0000220, PW000080)

Organism: Homo sapiens
Category: Metabolite Pathway / Disease

Reactions
1. Adenosine monophosphate + Adenosine triphosphate => 2 Adenosine diphosphate; catalyst: Adenylate kinase isoenzyme 1 (AK1); in Cytoplasm
2. Adenosine triphosphate + Guanosine diphosphate <=> Adenosine diphosphate + Guanosine triphosphate; catalyst: Nucleoside diphosphate kinase 6 (NME6); EC 2.7.4.6; in Cytoplasm
3. Guanosine triphosphate + Water => Guanosine diphosphate + Phosphate; catalyst: Ectonucleoside triphosphate diphosphohydrolase 8 (ENTPD8); EC 3.6.1.5; in Cell Membrane
4. Water + Diguanosine tetraphosphate => Guanosine monophosphate + Guanosine triphosphate; catalyst: Bis(5'-nucleosyl)-tetraphosphatase [asymmetrical] (NUDT2); EC 3.6.1.17; in Cytoplasm
5. Guanosine monophosphate + Adenosine triphosphate <=> Adenosine diphosphate + Guanosine diphosphate; catalyst: Guanylate kinase (GUK1); EC 2.7.4.8; in Cytoplasm
6. Guanosine monophosphate + Pyrophosphate <=> Phosphoribosyl pyrophosphate + Guanine; catalyst: Hypoxanthine-guanine phosphoribosyltransferase (HPRT1), Adenine phosphoribosyltransferase (APRT); EC 2.4.2.7; in Cytoplasm
7. Water + Guanine => Ammonia + Xanthine; catalyst: Guanine deaminase (GDA); EC 3.5.4.3; in Cytoplasm
8. Xanthine + Water + NAD => NADH + Uric acid; catalyst: Xanthine dehydrogenase/oxidase (XDH); in Peroxisome
9. Guanosine monophosphate + Water => Guanosine + Phosphoric acid; catalyst: Cytosolic purine 5'-nucleotidase (NT5C2); EC 3.1.3.5; in Cytoplasm
10. Guanosine + Phosphate <=> Ribose 1-phosphate + Guanine; catalyst: Purine nucleoside phosphorylase (PNP); EC 2.4.2.1; in Cytoplasm
11. Adenosine triphosphate + Water => Adenosine diphosphate + Phosphoric acid; catalyst: ATPase family AAA domain-containing protein 1 (ATAD1); EC 3.6.1.3; in Peroxisome
12. Water + Guanosine diphosphate => Phosphate + Guanosine monophosphate; catalyst: Ectonucleoside triphosphate diphosphohydrolase 5 (ENTPD5); in Endoplasmic Reticulum Membrane
13. Adenosine triphosphate => cAMP + Pyrophosphate; catalyst: Adenylate cyclase type 2 (ADCY2); EC 4.6.1.1; in Cytoplasm
14. Water + cAMP => Adenosine monophosphate; catalyst: cAMP-specific 3',5'-cyclic phosphodiesterase 4D (PDE4D); EC 3.1.4.53; in Cytoplasm
15. Adenosine monophosphate + Water <=> Inosinic acid + Ammonia; catalyst: AMP deaminase 1 (AMPD1); EC 3.5.4.6; in Cytoplasm
16. L-Aspartic acid + Inosinic acid + Guanosine triphosphate <=> Adenylsuccinic acid + Phosphate + Guanosine diphosphate; catalyst: Adenylosuccinate synthetase isozyme 2 (ADSS2); EC 6.3.4.4; in Cytoplasm
17. Adenylsuccinic acid <=> Fumaric acid + Adenosine monophosphate; catalyst: Adenylosuccinate lyase (ADSL); EC 4.3.2.2; in Cytoplasm
18. Inosinic acid + Water + NAD => NADH + Xanthylic acid; catalyst: Inosine-5'-monophosphate dehydrogenase 1 (IMPDH1); EC 1.1.1.205; in Cytoplasm
19. Xanthylic acid + Pyrophosphate <=> Phosphoribosyl pyrophosphate + Xanthine; catalyst: Hypoxanthine-guanine phosphoribosyltransferase (HPRT1); EC 2.4.2.8; in Cytoplasm
20. Adenosine triphosphate + Ammonia + Xanthylic acid => Adenosine monophosphate + Guanosine monophosphate + Pyrophosphate; catalyst: GMP synthase [glutamine-hydrolyzing] (GMPS); EC 6.3.5.2; in Cytoplasm
21. Water + Xanthylic acid => Xanthosine + Phosphate; catalyst: Cytosolic purine 5'-nucleotidase (NT5C2); EC 3.1.3.5; in Cytoplasm
22. Xanthosine + Phosphate <=> Ribose 1-phosphate + Xanthine; catalyst: Purine nucleoside phosphorylase (PNP); EC 2.4.2.1; in Cytoplasm
23. Inosinic acid + Pyrophosphate <=> Hypoxanthine + Phosphoribosyl pyrophosphate; catalyst: Hypoxanthine-guanine phosphoribosyltransferase (HPRT1); EC 2.4.2.8; in Cytoplasm
24. Hypoxanthine + Oxygen + Water => Xanthine + Hydrogen peroxide; catalyst: Xanthine dehydrogenase/oxidase (XDH); in Peroxisome
25. Inosinic acid + Ammonia + NADP <=> Guanosine monophosphate + NADPH; catalyst: GMP reductase 1 (GMPR); EC 1.7.1.7; in Cytoplasm
26. Inosinic acid + Water => Inosine + Phosphate; catalyst: Cytosolic purine 5'-nucleotidase (NT5C2); EC 3.1.3.5; in Cytoplasm
27. Inosine + Phosphate <=> Ribose 1-phosphate + Hypoxanthine; catalyst: Purine nucleoside phosphorylase (PNP); EC 2.4.2.1; in Cytoplasm
28. Inosinic acid + Water <=> Phosphoribosyl formamidocarboxamide; catalyst: Bifunctional purine biosynthesis protein PURH (ATIC); in Cytoplasm
29. Water + Guanosine triphosphate => Guanosine monophosphate + Pyrophosphate; catalyst: Inosine triphosphate pyrophosphatase (ITPA); EC 3.6.1.19; in Cytoplasm
30. Adenosine diphosphate ribose + Water => Adenosine monophosphate + D-Ribose 5-phosphate; catalyst: ADP-sugar pyrophosphatase (NUDT5); in Cytoplasm
31. Adenosine triphosphate + D-Ribose 5-phosphate <=> Adenosine monophosphate + Phosphoribosyl pyrophosphate; catalyst: Ribose-phosphate pyrophosphokinase 3 (PRPS1L1); EC 2.7.6.1; in Cytoplasm
32. Guanosine triphosphate => Guanosine 2',3'-cyclic phosphate + Pyrophosphate; catalyst: Guanylate cyclase (GUCY1B1, GUCY1A2); EC 4.6.1.2; in Cytoplasm
33. Water + Guanosine 2',3'-cyclic phosphate => Guanosine monophosphate; catalyst: cAMP and cAMP-inhibited cGMP 3',5'-cyclic phosphodiesterase 10A (PDE10A); in Cytoplasm
34. Deoxyadenosine monophosphate + Adenosine triphosphate <=> Adenosine diphosphate + dADP; catalyst: Adenylate kinase isoenzyme 1 (AK1); in Cytoplasm
35. dADP + Phosphate => Deoxyadenosine triphosphate + Water; catalyst: Ectonucleoside triphosphate diphosphohydrolase 5 (ENTPD5); in Endoplasmic Reticulum
36. Adenosine triphosphate + dADP <=> Deoxyadenosine triphosphate + Adenosine diphosphate; catalyst: Nucleoside diphosphate kinase 6 (NME6); EC 2.7.4.6; in Cytoplasm
37. dADP + Thioredoxin (TXN) + Water <=> Adenosine diphosphate + Thioredoxin (TXN); catalyst: Ribonucleoside-diphosphate reductase 1 (RRM1, RRM2); EC 1.17.4.1; in Cytosol
38. Adenosine monophosphate + Pyrophosphate <=> Phosphoribosyl pyrophosphate + Adenine; catalyst: Adenine phosphoribosyltransferase (APRT); EC 2.4.2.7; in Cytoplasm
39. Water + Adenosine => Inosine + Ammonia; catalyst: Adenosine deaminase (ADA); EC 3.5.4.4; in Cytoplasm
40. Deoxyadenosine monophosphate + Water <=> Deoxyadenosine + Phosphoric acid; catalyst: Cytosolic purine 5'-nucleotidase (NT5C2); EC 3.1.3.5; in Cytoplasm
41. Deoxyadenosine + Phosphate <=> Deoxyribose 1-phosphate + Adenine; catalyst: Purine nucleoside phosphorylase (PNP); EC 2.4.2.1; in Cytoplasm
42. Deoxyadenosine + Water <=> Deoxyinosine + Ammonia; catalyst: Adenosine deaminase (ADA); EC 3.5.4.4; in Cytoplasm
43. Deoxyinosine + Phosphate <=> Deoxyribose 1-phosphate + Hypoxanthine; catalyst: Purine nucleoside phosphorylase (PNP); EC 2.4.2.1; in Cytoplasm
44. L-Aspartic acid + 5-amino-1-(5-phospho-D-ribosyl)imidazole-4-carboxylate + Adenosine triphosphate <=> SAICAR + Adenosine diphosphate + Phosphoric acid; catalyst: Multifunctional protein ADE2 (PAICS); in Cytoplasm
45. SAICAR <=> Fumaric acid + AICAR; catalyst: Adenylosuccinate lyase (ADSL); EC 4.3.2.2; in Cytoplasm
46. AICAR + 10-Formyltetrahydrofolate <=> Tetrahydrofolic acid + Phosphoribosyl formamidocarboxamide; catalyst: Bifunctional purine biosynthesis protein PURH (ATIC); in Cytoplasm
47. AICAR + Pyrophosphate <=> 5-Aminoimidazole-4-carboxamide + Phosphoribosyl pyrophosphate; catalyst: Adenine phosphoribosyltransferase (APRT); EC 2.4.2.7; in Cytoplasm
48. 5-amino-1-(5-phospho-D-ribosyl)imidazole-4-carboxylate <=> 5-Aminoimidazole ribonucleotide + Carbon dioxide; catalyst: Multifunctional protein ADE2 (PAICS); in Cytoplasm
49. Glycine + 5-Phosphoribosylamine + Adenosine triphosphate => Adenosine diphosphate + Phosphate + Glycineamideribotide; catalyst: Trifunctional purine biosynthetic protein adenosine-3 (GART); in Cytoplasm
50. 10-Formyltetrahydrofolate + Glycineamideribotide => 5'-Phosphoribosyl-N-formylglycinamide + Tetrahydrofolic acid; catalyst: Trifunctional purine biosynthetic protein adenosine-3 (GART); in Cytoplasm
51. Water + Adenosine diphosphate <=> Adenosine monophosphate + Phosphoric acid; catalyst: Ectonucleoside triphosphate diphosphohydrolase 5 (ENTPD5); in Endoplasmic Reticulum Membrane
52. Adenosine + Phosphate <=> Ribose 1-phosphate + Adenine; catalyst: Purine nucleoside phosphorylase (PNP); EC 2.4.2.1; in Cytoplasm
53. Water + Adenosine triphosphate + 5'-Phosphoribosyl-N-formylglycinamide + L-Glutamine => L-Glutamic acid + Adenosine diphosphate + Phosphoric acid + Phosphoribosylformylglycineamidine; catalyst: Phosphoribosylformylglycinamidine synthase (PFAS); EC 6.3.5.3; in Cytoplasm
54. 5-Phosphoribosylamine + L-Glutamic acid + Pyrophosphate <=> Water + Phosphoribosyl pyrophosphate + L-Glutamine; catalyst: Amidophosphoribosyltransferase (PPAT); EC 2.4.2.14; in Cytoplasm
55. Adenosine triphosphate + Phosphoribosylformylglycineamidine => Phosphate + Adenosine diphosphate + 5-Aminoimidazole ribonucleotide; catalyst: Trifunctional purine biosynthetic protein adenosine-3 (GART); in Cytosol
56. dGDP + Thioredoxin (TXN) + Water <=> Guanosine diphosphate + Thioredoxin (TXN); catalyst: Ribonucleoside-diphosphate reductase 1 (RRM1, RRM2); EC 1.17.4.1; in Cytosol
57. 2'-Deoxyguanosine 5'-monophosphate + Adenosine triphosphate <=> Adenosine diphosphate + dGDP; catalyst: Guanylate kinase (GUK1); EC 2.7.4.8; in Cytoplasm
58. Adenosine triphosphate + dGDP => dGTP + Adenosine diphosphate; catalyst: Nucleoside diphosphate kinase 6 (NME6); EC 2.7.4.6; in Cytoplasm
59. Deoxyguanosine + Phosphate <=> Deoxyribose 1-phosphate + Guanine; catalyst: Purine nucleoside phosphorylase (PNP); EC 2.4.2.1; in Cytoplasm
60. Water + Inosine triphosphate => IDP + Phosphate; catalyst: Ectonucleoside triphosphate diphosphohydrolase 8 (ENTPD8); EC 3.6.1.5; in Cytoplasm
61. IDP + Adenosine triphosphate <=> Inosine triphosphate + Adenosine diphosphate; catalyst: Nucleoside diphosphate kinase 6 (NME6); EC 2.7.4.6; in Cytoplasm
62. Water + Inosine triphosphate => Inosinic acid + Pyrophosphate; catalyst: Inosine triphosphate pyrophosphatase (ITPA); EC 3.6.1.19; in Cytoplasm
63. IDP + Water => Inosinic acid + Phosphate; catalyst: Ectonucleoside triphosphate diphosphohydrolase 8 (ENTPD8); EC 3.6.1.5; in Cytoplasm
64. 2'-Deoxyguanosine 5'-monophosphate + Water <=> Deoxyguanosine + Phosphate; catalyst: Cytosolic purine 5'-nucleotidase (NT5C2); EC 3.1.3.5; in Cytoplasm
65. Adenosine triphosphate + Deoxyguanosine <=> Adenosine diphosphate + 2'-Deoxyguanosine 5'-monophosphate; catalyst: Deoxyguanosine kinase (DGUOK); EC 2.7.1.113; in Mitochondrion

Linked pathways
Pentose Phosphate Pathway (SMP0000031) via Phosphoribosyl pyrophosphate

Proteins
ATPase family AAA domain-containing protein 1 (ATAD1, Q8NBU5); Xanthine dehydrogenase/oxidase (XDH, P47989); Bis(5'-nucleosyl)-tetraphosphatase [asymmetrical] (NUDT2, P50583); Ribonucleoside-diphosphate reductase large subunit (RRM1, P23921); Ribonucleoside-diphosphate reductase subunit M2 (RRM2, P31350); Nucleoside diphosphate kinase 6 (NME6, O75414); ADP-sugar pyrophosphatase (NUDT5, Q9UKK9); Phosphoribosylformylglycinamidine synthase (PFAS, O15067); Adenylosuccinate lyase (ADSL, P30566); Amidophosphoribosyltransferase (PPAT, Q06203); Trifunctional purine biosynthetic protein adenosine-3 (GART, P22102); GMP synthase [glutamine-hydrolyzing] (GMPS, P49915); cAMP and cAMP-inhibited cGMP 3',5'-cyclic phosphodiesterase 10A (PDE10A, Q9Y233); Ribose-phosphate pyrophosphokinase 3 (PRPS1L1, P21108); Adenylate kinase isoenzyme 1 (AK1, P00568); Adenylosuccinate synthetase isozyme 2 (ADSS2, P30520); Inosine-5'-monophosphate dehydrogenase 1 (IMPDH1, P20839); Bifunctional purine biosynthesis protein PURH (ATIC, P31939); Ectonucleoside triphosphate diphosphohydrolase 5 (ENTPD5, O75356); Thioredoxin (TXN, P10599); Multifunctional protein ADE2 (PAICS, P22234); cAMP-specific 3',5'-cyclic phosphodiesterase 4D (PDE4D, Q08499); Guanylate cyclase soluble subunit alpha-2 (GUCY1A2, P33402); Guanylate cyclase soluble subunit beta-1 (GUCY1B1, Q02153); Purine nucleoside phosphorylase (PNP, P00491); Cytosolic purine 5'-nucleotidase (NT5C2, P49902); Adenine phosphoribosyltransferase (APRT, P07741); Inosine triphosphate pyrophosphatase (ITPA, Q9BY32); Hypoxanthine-guanine phosphoribosyltransferase (HPRT1, P00492); Adenosine deaminase (ADA, P00813); Adenylate cyclase type 2 (ADCY2, Q08462); AMP deaminase 1 (AMPD1, P23109); Guanylate kinase (GUK1, Q16774); GMP reductase 1 (GMPR, P36959); Guanine deaminase (GDA, Q9Y2T3); Deoxyguanosine kinase, mitochondrial (DGUOK, Q16854); Ectonucleoside triphosphate diphosphohydrolase 8 (ENTPD8, Q5MY95)

Metabolites
10-Formyltetrahydrofolate; 2'-Deoxyguanosine 5'-monophosphate; 5'-Phosphoribosyl-N-formylglycinamide; 5-Aminoimidazole ribonucleotide; 5-Aminoimidazole-4-carboxamide; 5-Phosphoribosylamine; 5-amino-1-(5-phospho-D-ribosyl)imidazole-4-carboxylate; AICAR; Adenine; Adenosine; Adenosine diphosphate; Adenosine diphosphate ribose; Adenosine monophosphate; Adenosine triphosphate; Adenylsuccinic acid; Ammonia; Carbon dioxide; D-Ribose 5-phosphate; Deoxyadenosine; Deoxyadenosine monophosphate; Deoxyadenosine triphosphate; Deoxyguanosine; Deoxyinosine; Deoxyribose 1-phosphate; Diguanosine tetraphosphate; Fumaric acid; Glycine; Glycineamideribotide; Guanine; Guanosine; Guanosine 2',3'-cyclic phosphate; Guanosine diphosphate; Guanosine monophosphate; Guanosine triphosphate; Hydrogen peroxide; Hypoxanthine; IDP; Inosine; Inosine triphosphate; Inosinic acid; L-Aspartic acid; L-Glutamic acid; L-Glutamine; NAD; NADH; NADP; NADPH; Oxygen; Phosphate; Phosphoribosyl formamidocarboxamide; Phosphoribosyl pyrophosphate; Phosphoribosylformylglycineamidine; Phosphoric acid; Pyrophosphate; Ribose 1-phosphate; SAICAR; Tetrahydrofolic acid; Uric acid; Water; Xanthine; Xanthosine; Xanthylic acid; cAMP; dADP; dGDP; dGTP

Description
The rare genetic disorder, Xanthinuria (also referred to as xanthine oxidase deficiency) results from a deficiency of the enzyme xanthine oxidase. This enzyme deficiency causes the accumulation of: xanthine in the plasma, uric acid in serum or hypoxanthine, uric acid and xanthine in the urine. The disorder has symptoms including arthralgia, hematuria, mental retardation, stomatisis, and urolithiasis.

References
PMID 5629078, PMID 927625, PMID 3755469, PMID 861350, PMID 13176819, PMID 30441833, PMID 22531138, PMID 7487923, PMID 15164053, PMID 15489334, PMID 10453732